Type: protein
Organism: Homo sapiens

Targets:
[this protein] is a component of NEXT complex, TENT4A-ZCCHC7 variant (complex). PMID 21855801
[this protein] is a component of NEXT complex, TENT4B-ZCCHC7 variant (complex). PMID 21855801

Regulator: MTREX
Identifier: P42285
Protein name: Exosome RNA helicase MTR4